Pathway: adenosylcobalamin biosynthesis
Organism: Acinetobacter baumannii (strain ATCC 17978 / DSM 105126 / CIP 53.77 / LMG 1025 / NCDC KC755 / 5377)

Class: Cofactor biosynthesis

Sub-pathway: adenosylcobalamin from cob(II)yrinate a,c-diamide
Step 7 of 7: Adenosylcobinamide-GDP ribazoletransferase, gene cobS (A1S_1663), UniProt A3M596, EC 2.7.8.26
  alpha-ribazole + adenosylcob(III)inamide-GDP = adenosylcob(III)alamin + GMP + H(+) [RHEA:16049]
  alpha-ribazole 5'-phosphate + adenosylcob(III)inamide-GDP = adenosylcob(III)alamin 5'-phosphate + GMP + H(+) [RHEA:23560]
  Cofactors: Mg(2+)
  Location: Cell inner membrane; Multi-pass membrane protein
  Function: Joins adenosylcobinamide-GDP and alpha-ribazole to generate adenosylcobalamin (Ado-cobalamin). Also synthesizes adenosylcobalamin 5'-phosphate from adenosylcobinamide-GDP and alpha-ribazole 5'-phosphate.
  Evidence for the pathway: by sequence model
